A biochemical reaction

## Equation
Hydroxyatrazine + H2O <=> N-Isopropylammelide + Ethylamine

## Compounds
* H2O (C00001, H2O)
* Ethylamine (C00797, C2H7N)
* Hydroxyatrazine (C06552, C8H15N5O)
* N-Isopropylammelide (C06553, C6H10N4O2)

## Substrate-product pairs
* Ethylamine / Hydroxyatrazine (RC01421)
* Hydroxyatrazine / N-Isopropylammelide (RC01422)

## Pathways
* Atrazine degradation (map00791)
* Metabolic pathways (map01100)
* Microbial metabolism in diverse environments (map01120)

Name of this reaction: 4-(ethylamino)-2-hydroxy-6-(isopropylamino)-1,3,5-triazine ethylaminohydrolase
KEGG reaction R05559

## Enzymes
* 3.5.99.4 Transferred to (EC 3.5.4.43)

## Orthologs
* hydroxydechloroatrazine ethylaminohydrolase (atzB, K03382)

## Comment
* AtzB

## Cross-references
* RHEA: 23095
